Relations of Homo sapiens B4GALT1 in HumanCyc, through Pathway Commons
These relations were computed from reaction records, so a cited paper may support only one of the underlying steps.

B4GALT1 catalyses a step that follows the step catalysed by AGL [PMID 2961257, 11947697]; G6PC1 [PMID 8211187, 11947697]; G6PC2 [PMID 11947697, 14722102]; G6PC3 [PMID 11947697, 12965222]; GAA [PMID 5466143, 11947697]; GALT [PMID 9857011, 11947697, 12763019]; GANC [PMID 11947697]; GBA1 [PMID 11947697]; GBA2 [PMID 11947697]; GBA3 [PMID 11389701, 11947697]; GLA [PMID 11947697]; GLB1 [PMID 11947697]; GLB1L3 [PMID 11947697]; LCT [PMID 6786877, 11947697, 12594539]; MGAM [PMID 4743896, 6814909, 11947697]; SI [PMID 807575, 11947697].
B4GALT1 catalyses a step that precedes the step catalysed by GLB1 [PMID 11947697]; GLB1L3 [PMID 11947697]; LCT [PMID 6786877, 11947697]; NME1 [PMID 9857011, 9924799, 11947697, 12763019]; NME2 [PMID 9857011, 9924799, 11947697, 12763019]; NME2P1 [PMID 9857011, 11947697, 12763019]; NME3 [PMID 9857011, 11947697, 12763019]; NME4 [PMID 9098850, 9857011, 11947697, 12763019]; NME5 [PMID 9857011, 11947697, 12763019]; NME6 [PMID 9857011, 11947697, 12763019]; NME7 [PMID 9857011, 11947697, 12763019]; RRM1 [PMID 9857011, 11947697, 12763019, 16376858]; RRM2 [PMID 9857011, 11947697, 12763019, 16376858]; RRM2B [PMID 9857011, 11947697, 12763019].